Organism: Bacteria and Archaea
Source: COG database 2024

Orthologous groups:
- HypF: Hydrogenase maturation factor HypF (carbamoyltransferase) (COG0068)
- IbpA: Small heat shock protein IbpA, HSP20 family (COG0071)
- SEC59: Dolichol kinase (COG0170)
- MsrA: Peptide methionine sulfoxide reductase MsrA (COG0225)
- MsrB: Peptide methionine sulfoxide reductase MsrB (COG0229)
- GroES: Co-chaperonin GroES (HSP10) (COG0234)
- DegQ: Periplasmic serine protease DegP/DegQ, contain C-terminal PDZ domain (COG0265)
- GrxD: Glutaredoxin-related protein (COG0278)
- HypC: Hydrogenase maturation factor HybG, HypC/HupF family (COG0298)
- HypE: Carbamoyl dehydratase HypE (hydrogenase maturation factor) (COG0309)
- TldD: Zn-dependent protease or N-deacetylase, PmbA/TldD/TldE family (COG0312)
- IscA: Fe-S cluster assembly iron-binding protein IscA (COG0316)
- HtpG: Molecular chaperone, HSP90 family (COG0326)
- HflC: Regulator of protease activity HflC, stomatin/prohibitin superfamily (COG0330)
- Dcp: Zn-dependent oligopeptidase, M3 family (COG0339)
- HybF: Hydrogenase maturation factor HypA/HybF, metallochaperone involved in Ni insertion (COG0375)
- HypB: Hydrogenase/urease maturation factor HypB, Ni2+-binding GTPase (COG0378)
- SufC: Fe-S cluster assembly ATPase SufC (COG0396)
- SelO: Protein adenylyltransferase (AMPylase) SelO/YdiU (selenoprotein O) (COG0397)
- HypD: Hydrogenase maturation factor HypD (COG0409)
- DnaK: Molecular chaperone DnaK (HSP70) (COG0443)
- GroEL: Chaperonin GroEL (HSP60 family) (COG0459)
- HflB: ATP-dependent Zn proteases (COG0465)
- Lon: ATP-dependent Lon protease, bacterial type (COG0466)
- DnaJ: DnaJ molecular chaperone, contains DnaJ and DnaJ_C  domains (COG0484)
- TrxB: Thioredoxin reductase (COG0492)
- HtpX: Zn-dependent protease with chaperone function (COG0501)
- TrxA: Thiol-disulfide isomerase or thioredoxin (COG0526)
- ClpA: ATP-dependent Clp protease, ATP-binding subunit ClpA (COG0542)
- Tig: Trigger factor Tig, ribosome-bound chaperone (peptidyl-prolyl cis-trans isomerase) (COG0544)
- FkpA: FKBP-type peptidyl-prolyl cis-trans isomerase (COG0545)
- GrpE: Molecular chaperone GrpE (heat shock protein HSP-70) (COG0576)
- YifB: Predicted Mg-chelatase, contains ChlI-like and ATPase domains, YifB family (COG0606)
- SppA: Periplasmic serine protease, ClpP class (COG0616)
- GstA: Glutathione S-transferase or stringent starvation protein SspA (COG0625)
- PRE1: 20S proteasome, alpha and beta subunits (COG0638)
- AslB: Sulfatase maturation enzyme AslB, radical SAM superfamily (COG0641)
- PpiB: Peptidyl-prolyl cis-trans isomerase (rotamase) - cyclophilin family (COG0652)
- AHP1: Peroxiredoxin (COG0678)
- SmpB: tmRNA-binding protein (COG0691)
- NifU: Fe-S cluster biogenesis protein NfuA, 4Fe-4S-binding domain (COG0694)
- GrxC: Glutaredoxin (COG0695)
- GlpG: Membrane-associated serine protease, rhomboid family (COG0705)
- SufB: Fe-S cluster assembly scaffold protein SufB (COG0719)
- ClpP: ATP-dependent protease ClpP, protease subunit (COG0740)
- RseP: Membrane-associated protease RseP, regulator of RpoE activity (COG0750)
- CcmC: ABC-type transport system involved in cytochrome c biogenesis, permease component (COG0755)
- SurA: Periplasmic chaperone SurA (peptidyl-prolyl cis-trans isomerase) (COG0760)
- Ycf19: Cytochrome b6 maturation protein CCB3/Ycf19 and related maturases, YggT family (COG0762)
- CtpA: C-terminal processing protease CtpA/Prc, contains a PDZ domain (COG0793)
- IscU: Fe-S cluster assembly scaffold protein IscU, NifU family (COG0822)
- UreH: Urease accessory protein UreD/UreH (COG0829)
- UreF: Urease accessory protein UreF (COG0830)
- SIR2: NAD-dependent protein deacetylase, SIR2 family (COG0846)
- Ptr: Secreted/periplasmic Zn-dependent peptidases, insulinase-like (COG1025)
- Cym1: Zn-dependent peptidase, M16 (insulinase) family (COG1026)
- NfeD: Membrane-bound serine protease NfeD, ClpP class (COG1030)
- SlpA: Peptidyl-prolyl cis-trans isomerase, FKBP type (COG1047)
- LonB: Predicted ATP-dependent protease (COG1067)
- DjlA: DnaJ domain-containing protein (COG1076)
- GsiA: ABC-type glutathione transport system ATPase component, contains duplicated ATPase domain (COG1123)
- PflA: Pyruvate-formate lyase-activating enzyme (COG1180)
- ClpX: ATP-dependent protease Clp, ATPase subunit ClpX (COG1219)
- HslU: ATP-dependent protease HslVU (ClpYQ), ATPase subunit HslU (COG1220)
- RPT1: ATP-dependent 26S proteasome regulatory subunit (COG1222)
- Bcp: Peroxiredoxin (COG1225)
- YfmG: Formylglycine-generating enzyme, required for sulfatase activity, contains SUMF1/FGE domain (COG1262)
- YdiL: Membrane protease YdiL, CAAX protease family (COG1266)
- NosY: ABC-type transport system involved in multi-copper enzyme maturation, permease component (COG1277)
- HslO: Redox-regulated molecular chaperone, HSP33 family (COG1281)
- Stt3: Asparagine N-glycosylation enzyme, membrane subunit Stt3 (COG1287)
- YebA: Transglutaminase-like enzyme, putative cysteine protease (COG1305)
- Rpn11: Predicted metalloprotease (deubiquitase), contains Jab1/MPN domain metalloenzyme (JAMM) motif (COG1310)
- GimC: Prefoldin, chaperonin cofactor (COG1382)
- GlnE1: Glutamine synthetase adenylyltransferase (COG1391)
- DraG: ADP-ribosylglycohydrolase (COG1397)
- AprE: Serine protease, subtilisin family (COG1404)
- NifX: Predicted Fe-Mo cluster-binding protein, NifX family (COG1433)
- DsbB: Disulfide bond formation protein DsbB (COG1495)
- YbbJ: Membrane protein implicated in regulation of membrane protease activity (COG1585)
- DsbG: Protein thiol-disulfide isomerase DsbC (COG1651)
- ArgK: GTPase of the G3E family (not a periplasmic protein kinase) (COG1703)
- GIM5: Prefoldin subunit 5 (COG1730)
- MauG: Cytochrome c peroxidase (COG1858)
- DYS1: Deoxyhypusine synthase (COG1899)
- AmzA: Archaemetzincin, Zn-dependent protease (COG1913)
- PMT1: Dolichyl-phosphate-mannose--protein O-mannosyl transferase (COG1928)
- YcaO: Peptide backbone phosphorylating domain YcaO, involved in protein thioamidation and methylthiolation (COG1944)
- HypE2: Hydrogenase maturation factor HypE (COG1973)
- XdhC: Molybdoenzyme maturation factor PaoD (Mo cofactor insertion), XdhC/CoxF family (COG1975)
- SpoIVFB: Zn-dependent protease (includes sporulation protein SpoIVFB) (COG1994)
- Sco1: Cytochrome oxidase Cu insertion factor, SCO1/SenC/PrrC family (COG1999)
- STE14: Protein-S-isoprenylcysteine O-methyltransferase Ste14 (COG2020)
- Pcp: Pyrrolidone-carboxylate peptidase (N-terminal pyroglutamyl peptidase) (COG2039)
- Tpx: Peroxiredoxin (COG2077)
- ClpS: ATP-dependent Clp protease adapter protein ClpS (COG2127)
- RecX: SOS response regulatory protein OraA/RecX, interacts with RecA (COG2137)
- SoxW: Thioredoxin-related protein SoxW (COG2143)
- PaaD: Metal-sulfur cluster biosynthetic enzyme, includes PaaD subunit of phenylacetate degradation complex (COG2151)
- SufE: Sulfur transfer protein SufE/CsdE, Fe-S cluster assembly (COG2166)
- YbdK: Gamma-glutamyl:cysteine ligase YbdK, ATP-grasp superfamily (COG2170)
- Iap: Zn-dependent amino- or carboxypeptidase, M28 family (COG2234)
- YpwA: Zn-dependent carboxypeptidase, M32 family (COG2317)
- CtaM: Cytochrome oxidase assembly protein CtaM/YozB, DUF420 family (COG2322)
- Zn-dependent dipeptidase, microsomal dipeptidase homolog (COG2355)
- Aat: Leu/Phe-tRNA-protein transferase (COG2360)
- HupE: Hydrogenase/urease accessory protein HupE (COG2370)
- UreE: Urease accessory protein UreE (COG2371)
- CcmB: ABC-type transport system involved in cytochrome c biogenesis, permease component (COG2386)
- Pcm: Protein-L-isoaspartate O-methyltransferase (COG2518)
- YugP: Zn-dependent membrane protease YugP (COG2738)
- FrnE: Predicted dithiol-disulfide isomerase, DsbA/YjbH family (virulence, stress resistance) (COG2761)
- GlnD: UTP:GlnB (protein PII) uridylyltransferase (COG2844)
- RIC: Iron-sulfur cluster repair protein YtfE, RIC family, contains ScdAN and hemerythrin domains (COG2846)
- ImmA: Zn-dependent peptidase ImmA, M78 family (COG2856)
- Ate1: Arginyl-tRNA--protein-N-Asp/Glu arginylyltransferase (COG2935)
- SdhE: Succinate dehydrogenase flavin-adding protein, antitoxin component of the CptAB toxin-antitoxin module (COG2938)
- SET: Histone-lysine N-methyltransferase, H3-specific, SET domain (COG2940)
- SspB: Stringent starvation protein B, binds SsrA peptide (COG2969)
- IscX: Fe-S-cluster formation regulator IscX/YfhJ (COG2975)
- HlyC: ACP:protein(Lys) acyltransferase, toxin activator, CyaC/HlyC family (COG2994)
- GrxB: Glutaredoxin 2 (COG2999)
- NapD: Cytoplasmic chaperone NapD for the signal peptide of periplasmic nitrate reductase NapAB (COG3062)
- CnoX: Chaperedoxin CnoX, contains thioredoxin-like and TPR-like domains, YbbN/TrxSC family (COG3118)
- HslJ: Heat shock protein HslJ (COG3187)
- FixS: Cytochrome oxidase maturation protein, CcoS/FixS family (COG3197)
- YkoI: PepSY domain containing protein, regulator of zincin peptidase activity (COG3212)
- LasB: Zn-dependent metalloprotease (Neutral protease B) (COG3227)
- Shy1: Cytochrome oxidase assembly protein ShyY1 (COG3346)
- TorD: Cytoplasmic chaperone TorD involved in molybdoenzyme TorA maturation (COG3381)
- Presenilin-like membrane protease, A22 family (COG3389)
- TfuA: TfuA-related peptide backbone thioamidation domain (COG3482)
- Predicted proteasome-type protease (COG3484)
- Predicted protein-disulfide isomerase, contains CxxC motif (COG3531)
- LpxO2: Aspartyl/asparaginyl beta-hydroxylase, cupin superfamily,includes lipid A hydroxylase LpxO (COG3555)
- PepO: Endopeptidase PepO, M13 family (COG3590)
- eMpr: V8-like Glu-specific endopeptidase (COG3591)
- CooC: CO dehydrogenase nickel-insertion accessory protein CooC1 (COG3640)
- Predicted transglutaminase-like protein (COG3672)
- CpxP: Periplasmic chaperone Spy, Spy/CpxP family (COG3678)
- HspQ: Heat shock protein HspQ (COG3785)
- SspB2: SspB-like protein, predicted to bind SsrA peptide (COG3814)
- Glutamine cyclotransferase (COG3823)
- Predicted Zn-dependent protease zincin, minimal metalloprotease (MMP)-like domain (COG3824)
- McsB: Protein-arginine kinase McsB (COG3869)
- McsA: Protein-arginine kinase activator protein McsA (COG3880)
- Nnt1: Protein N-terminal and lysine N-methylase, NNT1/EFM7 family (COG3897)
- Spy: Predicted O-linked N-acetylglucosamine transferase, SPINDLY family (COG3914)
- CcmA: ABC-type transport system involved in cytochrome c biogenesis, ATPase component (COG4133)
- DsbD: Thiol:disulfide interchange protein DsbD (COG4232)
- Thiol-disulfide interchange protein, contains DsbC and DsbD domains (COG4233)
- YdjI: Membrane protease subunit, stomatin/prohibitin family, contains C-terminal Zn-ribbon domain (COG4260)
- Predicted membrane-bound dolichyl-phosphate-mannose-protein mannosyltransferase (COG4346)
- Hot13: Membrane protein assembly factor Hot13, CHY-type Zn-finger domain (COG4357)
- Bacillopeptidase F, M6 metalloprotease family (COG4412)
- Glutaredoxin-related protein (COG4545)
- Eco: Serine protease inhibitor ecotin (COG4574)
- SERPIN: Serine protease inhibitor (COG4826)
- YuzD: Disulfide oxidoreductase YuzD (COG4837)
- Cysteine protease, C1A family (COG4870)
- CaMKIID: Protein kinase association domain CaMKII_AD, NTF2-like superfamily (COG4875)
- Predicted ATP-dependent Lon-type protease (COG4930)
- Serine protease, subtilase family (COG4934)
- Regulatory P domain of the subtilisin/kexin-like proprotein convertases (COG4935)
- CAL1: Prenyltransferase, beta subunit (COG5029)
- ERV1: ERV1/ALR domain, mitochondrial thiol oxidase involved in protein folding and biogenesis of Fe/S clusters (COG5054)
- Ubiquitin-protein ligase (COG5078)
- SrxA: Sulfiredoxin, contains ParB-like CTPase domain (COG5119)
- URM1: Ubiquitin-like protein (COG5131)
- ULP1: Protease, Ulp1 family (COG5160)
- APC11: RING finger domain  of SCF ubiquitin ligase and anaphase-promoting complex (COG5194)
- GPI8: Glycosylphosphatidylinositol transamidase (GPIT), subunit GPI8 (COG5206)
- ATM1: ABC-type transport system involved in Fe-S cluster assembly, permease and ATPase components (COG5265)
- UBI4: Ubiquitin (COG5272)
- Zincin: Zn-dependent metallopeptidase, zincin/DUF2342 superfamily (COG5282)
- LimK: Lipase chaperone LimK (COG5380)
- Atp12: Mitochondrial FoF1-type ATP synthase assembly chaperone ATP12 (COG5387)
- HslV: ATP-dependent protease HslVU (ClpYQ), peptidase subunit (COG5405)
- Predicted thioredoxin/glutaredoxin (COG5494)
- ICP: Chagasin-like inhibitor of cysteine peptidase, I42 family (COG5513)
- Ubiquitin C-terminal hydrolase (COG5533)
- Predicted Zn-dependent protease (COG5549)
- Predicted aspartyl protease (COG5550)
- SRPBCC-like C-terminal domain of Aha1, activator of Hsp90 ATPase (COG5580)
- Secreted trypsin-like serine protease (COG5640)
- Fra: Iron-binding protein Fra/YdhG, frataxin family (Fe-S cluster biosynthesis) (COG5646)
- Predicted secreted Zn-dependent protease (COG5661)
- Predicted secreted Zn-dependent protease, DUF922 domain (COG5664)
- SipW: Archaeal-like signal peptidase I, S24/S26 peptidase family (COG5985)
- HdeA: Acid stress chaperone HdeA, HdeA/HdeB family (COG5986)
- YcaO_C: C-terminal protein-protein interaction domain of YcaO, involved in S12 methylthiotransferase activity of RimO (COG6144)

Functional category: Posttranslational modification, protein turnover, chaperones
